Lepirudin Action Pathway (SMP0000278, PW000300)

Organism: Homo sapiens
Category: Metabolite Pathway / Drug Action

Description
Lepirudin (also known as Refludan) is an anticoagulant that can be used for inhibiting thrombin (prothrombin) irreversibly. Binding of thrombin can prevent formation of clot as well as thrombus. Lepirudin can also reduce thrombocytopenia and break up clot.

Reactions
1. Plasminogen (PLG) => Plasminogen (PLG) (the change is not specified); catalysed by Tissue-type plasminogen activator (PLAT); EC 3.4.21.68; in Extracellular Space
2. Coagulation factor V (F5) => Coagulation factor V (F5) (the change is not specified); catalysed by Prothrombin (F2); EC 3.4.21.5; in Extracellular Space
3. Coagulation factor VIII (F8) => Coagulation factor VIII (F8) (the change is not specified); catalysed by Prothrombin (F2); EC 3.4.21.5; in Extracellular Space
4. Coagulation factor X (F10) => Coagulation factor X (F10) (the change is not specified); catalysed by Tenase complex (F8, F9), Tissue factor:Coagulation factor VIIa (F7, F3); EC 3.4.21.22; in Extracellular Space
5. Prothrombin (F2) => Prothrombin (F2) (the change is not specified); in Extracellular Space
6. Coagulation factor XI (F11) => Coagulation factor XI (F11) (the change is not specified); catalysed by Coagulation factor XII (F12); EC 3.4.21.38
7. Coagulation factor IX (F9) => Coagulation factor IX (F9) (the change is not specified); catalysed by Coagulation factor XI (F11); EC 3.4.21.27; in Extracellular Space
8. Precursors of Prothrombin and coagulation factors VII, IX, ad X (F2) => Prothrombin and coagulation factors VII, IX and X (F2); catalysed by Vitamin K-dependent gamma-carboxylase (GGCX); EC 4.1.1.90; in Extracellular Space
9. Transport: Prothrombin and coagulation factors VII, IX and X (F2) => Prothrombin and coagulation factors VII, IX and X (F2)
10. Fibrinogen (FGA, FGB, FGG) => Fibrin (loose) (FGA, FGB, FGG); catalysed by Prothrombin (F2); EC 3.4.21.5; in Extracellular Space
11. Fibrin (loose) (FGA, FGB, FGG) => Fibrin (mesh) (FGA, FGB, FGG); catalysed by Coagulation factor XIIIa (F13B, F13A1); EC 2.3.2.13; in Extracellular Space
12. Fibrin (mesh) (FGA, FGB, FGG) => Fibrin degradation products (FGA, FGB, FGG); catalysed by Plasminogen (PLG); EC 3.4.21.7; in Extracellular Space
13. Reduced Vitamin K (phylloquinone) => Vitamin K1 2,3-epoxide; catalysed by Vitamin K-dependent gamma-carboxylase (GGCX); EC 4.1.1.90
14. Vitamin K1 2,3-epoxide => Reduced Vitamin K (phylloquinone); catalysed by Vitamin K epoxide reductase complex subunit 1 (VKORC1); EC 1.1.4.1

Regulation
Inhibition (-): Lepirudin [Extracellular Space]; Prothrombin (F2) [Extracellular Space]; Lepirudin inhibition of Prothrombin
Activation (+): Collagen alpha-1(I) chain (COL1A1) [Extracellular Space]; Coagulation factor XII (F12) [Extracellular Space]; XII activated to XIIa by Collagen
Activation (+): Coagulation factor XII (F12) [Extracellular Space]; XII activated to XIIa by Plasma kallikrein; Plasma kallikrein (KLKB1) [Extracellular Space]
Activation (+): Coagulation factor XII (F12) [Extracellular Space]; Plasma prekallikrein activated to Plasma kallikrein by XIIa; Plasma kallikrein (KLKB1) [Extracellular Space]; Plasma kallikrein (KLKB1)
Activation (+): Coagulation factor XIII B chain (F13B); Coagulation factor XIIIa (F13B, F13A1); Coagulation factor XIII A chain (F13A1); Coagulation factor XIII A and B activate to Coagulation factor XIIIa
Activation (+): Tissue factor:Coagulation factor VIIa (F7, F3); Coagulation factor VII (F7); Tissue factor (F3); Activate Coagulatin factor VII to VIIa by binding to Tissue Factor

Linked pathways
Activate Coagulatin factor VII to VIIa by binding to Tissue Factor; Lepirudin inhibition of Prothrombin; Coagulation factor XIII A and B activate to Coagulation factor XIIIa; XII activated to XIIa by Collagen; XII activated to XIIa by Plasma kallikrein; Plasma prekallikrein activated to Plasma kallikrein by XIIa

Proteins
Coagulation factor V (F5, P12259); Plasminogen (PLG, P00747); Coagulation factor X (F10, P00742); Vitamin K epoxide reductase complex subunit 1 (VKORC1, Q9BQB6); Fibrinogen gamma chain (FGG, P02679); Coagulation factor VII (F7, P08709); Coagulation factor VIII (F8, P00451); Coagulation factor IX (F9, P00740); Tissue factor (F3, P13726); Collagen alpha-1(I) chain (COL1A1, P02452); Coagulation factor XII (F12, P00748); Coagulation factor XIII A chain (F13A1, P00488); Precursors of Prothrombin and coagulation factors VII, IX, ad X (F2, P00734); Prothrombin and coagulation factors VII, IX and X (F2, P00734); Coagulation factor XI (F11, P03951); Prothrombin (F2, P00734); Plasma kallikrein (KLKB1, P03952); Tissue-type plasminogen activator (PLAT, P00750); Coagulation factor XIII B chain (F13B, P05160); Fibrinogen alpha chain (FGA, P02671); Fibrinogen beta chain (FGB, P02675); Lepirudin; Vitamin K-dependent gamma-carboxylase (GGCX, P38435)

Metabolites
Reduced Vitamin K (phylloquinone); Vitamin K1 2,3-epoxide

References
PMID 18520712, PMID 12173205, PMID 2888762, PMID 15372022, PMID 3754331, PMID 9443882, PMID 2843432, PMID 2339700, PMID 3521732, PMID 11031105, PMID 14702039, PMID 6959130, PMID 6687940, PMID 6329734, PMID 19372258, PMID 12787532